KMT5B: pathway-derived functional interactions
Reactome functional interaction network. Organism: Homo sapiens.

KMT5B acts on [catalysis] H4C1.
KMT5B is functionally linked, without direction, to [same complex, shared input] NCOA2.